Organism: Streptococcus thermophilus (strain ATCC BAA-250 / LMG 18311)

Sub-pathway: NAD(+) from deamido-NAD(+) (ammonia route)
Step 1 of 1: NH(3)-dependent NAD(+) synthetase, gene nadE (stu0227), UniProt Q5M652, EC 6.3.1.5
  deamido-NAD(+) + NH4(+) + ATP = AMP + diphosphate + NAD(+) + H(+) [RHEA:21188]
  Function: Catalyzes the ATP-dependent amidation of deamido-NAD to form NAD. Uses ammonia as a nitrogen source.
  Evidence for the pathway: by sequence model

Pathway: NAD(+) biosynthesis (cofactor biosynthesis) in Streptococcus thermophilus (strain ATCC BAA-250 / LMG 18311).
